Caption: Polyamine (PA) pathway. Overview of the PA biosynthetic pathway (modified from ) in connection with amino acids (AAs) and tricarboxylic (TCA) cycle metabolites in plants and fungi. Dashed arrows indicate multiple steps. Abbreviations of enzymes, with EC numbers: AL, argininosuccinate lyase (EC 4.3.2.1); arginase (EC 3.5.3.1); AS, argininosuccinate synthase (EC 6.3.4.5); ODC, ornithine decarboxylase (EC 4.1.1.17); OTC, ornithine transcarbamylase (EC 2.1.3.3); PAO, polyamine oxidase (EC 1.5.3.11); SAMDC, S-adenosylmethionine decarboxylase (EC 4.1.1.50); SPDS, spermidine synthase (EC 2.5.1.16); SPMS, spermine synthase (EC 2.5.1.22); SSAT, Spd/Spm N1-acetyl-transferases (EC 2.3.1.57). Other abbreviations: dcSAM, decarboxylated S-adenosylmethionine; GABA, γ-aminobutyric acid; Glu, glutamate; OAA, oxaloacetic acid; P5C, Δ1-pyrroline-5-carboxylate; Pro, proline; Put, putrescine; SAM, S-adenosylmethionine; Spd, spermidine; Spm, spermine; TCA, tricarboxylic acid.
Paper: The Aspergillus flavus Spermidine Synthase (spds) Gene, Is Required for Normal Development, Aflatoxin Production, and Pathogenesis During Infection of Maize Kernels. Rajtilak Majumdar, et al. Front Plant Sci. 2018;9:317. PMC5870473, F1
Pathway figure: Polyamine (PA) pathway
